A biochemical reaction

[Equation]
(S)-Lactate <=> (R)-Lactate

[Compounds]
- (S)-Lactate (C00186, C3H6O3)
- (R)-Lactate (C00256, C3H6O3)

[Substrate-product pairs]
- (S)-Lactate / (R)-Lactate (RC00519)

[Pathways]
- Pyruvate metabolism (map00620)
- Metabolic pathways (map01100)

The reaction described above: lactate racemase
KEGG reaction R01450

[Enzymes]
- lactate racemase (EC 5.1.2.1)

[Orthologs]
- lactate racemase (larA, K22373)

[Cross-references]
- RHEA: 10963
